EC 3.4.21.102: C-terminal processing peptidase

Other names: photosystem II D1 protein processing peptidase; protease Re; tail-specific protease; Tsp protease
Class: Hydrolases (EC 3.-.-.-) > Acting on peptide bonds (peptidases) (EC 3.4.-.-) > Serine endopeptidases (EC 3.4.21.-)
Reaction catalysed:
- The enzyme shows specific recognition of a C-terminal tripeptide, Xaa-Yaa-Zaa, in which Xaa is preferably Ala or Leu, Yaa is preferably Ala or Tyr, and Zaa is preferably Ala, but then cleaves at a variable distance from the C-terminus. A typical cleavage is -Ala-Ala-|-Arg-Ala-Ala-Lys-Glu-Asn-Tyr-Ala-Leu-Ala-Ala
Comments:
- In the plant chloroplast, the enzyme removes the C-terminal extension of the D1 polypeptide of photosystem II; this proteolytic processing is necessary to allow the light-driven assembly of the tetranuclear manganese cluster, which is responsible for photosynthetic water oxidation.
- Belongs to peptidase family S41.

Swiss-Prot proteins (12 in 9 organisms):
- Arabidopsis thaliana (Mouse-ear cress): CTPA1 (F4KHG6), CTPA2 (O23614), CTPA3 (F4J3G5)
- Bacillus subtilis (strain 168): ctpA (O34666), ctpB (O35002)
- Bartonella bacilliformis (strain ATCC 35685 / KC583 / Herrer 020/F12,63): ctpA (Q44879)
- Escherichia coli (strain K12): prc (P23865)
- Haemophilus influenzae (strain ATCC 51907 / DSM 11121 / KW20 / Rd): prc (P45306)
- Picosynechococcus sp. (strain ATCC 27264 / PCC 7002 / PR-6) (Agmenellum quadruplicatum): ctpA (P42784)
- Salmonella typhimurium (strain LT2 / SGSC1412 / ATCC 700720): prc (P43669)
- Synechocystis sp. (strain ATCC 27184 / PCC 6803 / Kazusa): ctpA (Q55669)
- Tetradesmus obliquus (Green alga) (Acutodesmus obliquus): ctpA (O04073)
